Reduced, PTGS1 function leads to Decreased, mucous
Key event relationship 1537, AOP-Wiki
Upstream event: Reduced, PTGS1 function
Downstream event: Decreased, mucous

Part of:
- NSAID induced PTGS1 inactivation to gastric ulcer (AOP 227)